Compound: Terbufos
KEGG compound C18693

Properties:
* Formula: C9H21O2PS3
* Exact mass: 288.0441
* Mol weight: 288.44

Classification:
* Pesticides > Pesticides > Insecticides > Organophosphorus insecticides

Cross-references:
* CAS: 13071-79-9
* PubChem: 124489367
